Organism: Homo sapiens
Source: CORUM
Cell line: Prostate cancer cells, HEK293 cells
Purification: coimmunoprecipitation; fluorescent resonance energy transfer; pull down
Reference: PMID 25559186

Subunits (2):
- TCAF1 (TRPM8 channel associated factor 1): TRPM8 channel-associated factor 1
- TRPM8 (transient receptor potential cation channel subfamily M member 8): Transient receptor potential cation channel subfamily M member 8

Complex: TCAF1-TRPM8 complex
TCAF1 and TCAF2 exert opposing regulatory effects on endogenous TRPM8 activity, TCAF1 interaction with TRPM8 introduces new kinetic states. The identification of TCAFs introduces a novel mechanism for modulation of TRPM8 channel activity.
Functions: regulation of calcium ion transmembrane transport
Disease: Functional interaction of TCAF1/TRPM8 also leads to a reduction in both the speed and directionality of migration of prostate cancer cells, which is consistent with an observed loss of expression of TCAF1 in metastatic human specimens, whereas TCAF2 promotes migration.
